Organism: Homo sapiens
Source: UniProt tissue, tissue

Members (6):
CDC5L, CLIC5, COL13A1, DCLK1, FCGRT, IL17RD

Category: Both fetal